lipid A-core biosynthesis (Brucella) (MetaCyc pathway; reactions matched in BKMS-react)

-  (EC 2.4.1): UDP-alpha-D-glucosamine + beta-Glc-(1rarr4)-Kdo-(2rarr4)-{beta-GlcN-(1rarr4)-[beta-GlcN-(1rarr6)]-beta-GlcN-(1rarr3)-alpha-Man-(1rarr5)}-Kdo-(2rarr6)-[lipid A] (Brucella) = lipid A-core oligosaccharide (Brucella) + UDP + H+
   note: natural substrates, generic, polymer
   ids: MetaCyc RXN2B4Q-60
-  (EC 2.4.1): UDP-alpha-D-glucosamine + beta-Glc-(1rarr4)-Kdo-(2rarr4)-[beta-GlcN-(1rarr4)-beta-GlcN-(1rarr3)-alpha-Man-(1rarr5)]-Kdo-(2rarr6)-[lipid A] (Brucella) = beta-Glc-(1rarr4)-Kdo-(2rarr4)-{beta-GlcN-(1rarr4)-[beta-GlcN-(1rarr6)]-beta-GlcN-(1rarr3)-alpha-Man-(1rarr5)}-Kdo-(2rarr6)-[lipid A] (Brucella) + UDP + H+
   note: natural substrates
   ids: MetaCyc RXN2B4Q-61
-  (EC 2.4.1): UDP-alpha-D-glucosamine + beta-Glc-(1rarr4)-Kdo-(2rarr4)-[beta-GlcN-(1rarr3)-alpha-Man-(1rarr5)]-Kdo-(2rarr6)-[lipid A] (Brucella) = beta-Glc-(1rarr4)-Kdo-(2rarr4)-[beta-GlcN-(1rarr4)-beta-GlcN-(1rarr3)-alpha-Man-(1rarr5)]-Kdo-(2rarr6)-[lipid A] (Brucella) + UDP + H+
   note: natural substrates
   ids: MetaCyc RXN2B4Q-62
-  (EC 2.4.1): UDP-alpha-D-glucosamine + beta-Glc-(1rarr4)-Kdo-(2rarr4)-[alpha-Man-(1rarr5)]-Kdo-(2rarr6)-[lipid A] (Brucella) = beta-Glc-(1rarr4)-Kdo-(2rarr4)-[beta-GlcN-(1rarr3)-alpha-Man-(1rarr5)]-Kdo-(2rarr6)-[lipid A] (Brucella) + UDP + H+
   note: natural substrates
   ids: MetaCyc RXN2B4Q-63
-  (EC 2.4.1): GDP-alpha-D-mannose + beta-Glc-(1rarr4)-Kdo-(2rarr4)-Kdo-(2rarr6)-[lipid A] (Brucella) = beta-Glc-(1rarr4)-Kdo-(2rarr4)-[alpha-Man-(1rarr5)]-Kdo-(2rarr6)-[lipid A] (Brucella) + GDP + H+
   note: natural substrates
   ids: MetaCyc RXN2B4Q-64
-  (EC 2.4.1): UDP-alpha-D-glucose + alpha-Kdo-(2->4)-alpha-Kdo-(2->6)-lipid A (Brucella) = beta-Glc-(1rarr4)-Kdo-(2rarr4)-Kdo-(2rarr6)-[lipid A] (Brucella) + UDP + H+
   note: natural substrates
   ids: MetaCyc RXN2B4Q-65
Gene names in square brackets are Swiss-Prot proteins with that EC number.